Putative defective protein IntQ (intQ, UniProt P76168)

Organism: Escherichia coli K-12

Reactions it takes part in:
Qin prophage; putative defective integrase => Putative defective protein IntQ

Function:
Integrase is necessary for integration of the phage into the host genome by site-specific recombination. In conjunction with excisionase, integrase is also necessary for excision of the prophage from the host genome (By similarity).